L-lactaldehyde degradation (BRENDA pathway; reactions matched in BKMS-react)

1. (S)-propane-1,2-diol + NAD+ = (S)-lactaldehyde + NADH
   enzyme: lactaldehyde reductase (EC 1.1.1.77) [Escherichia coli K-12 fucO]
   note: natural substrates
   ids: KEGG R02258; MetaCyc LACTALDREDUCT-RXN; BRENDA BS188642
2. (S)-lactaldehyde + NAD+ + H2O = (S)-lactate + NADH + H+
   enzyme: lactaldehyde dehydrogenase (EC 1.2.1.22) [Escherichia coli K-12 aldA]; aldehyde dehydrogenase (NAD+) (EC 1.2.1.3) [Homo sapiens ALDH1A1, ALDH1B1, ALDH3A2, ALDH3B2, ALDH7A1, ALDH9A1, ALDH2; Mus musculus Aldh1a1, Aldh1a7, Aldh1b1, Aldh3a2, Aldh3b2, Aldh3b3, Aldh7a1, Aldh9a1, Aldh2; Saccharomyces cerevisiae S288C ALD2, ALD3, HFD1; Arabidopsis thaliana ALDH22A1, ALDH2B4, ALDH2B7, ALDH2C4, ALDH3F1, ALDH3H1, ALDH3I1, ALDH7B4; Bacillus subtilis subsp. subtilis str. 168 ywdH, aldX, dhaS, aldY]
   note: natural substrates
   ids: KEGG R01446; MetaCyc LACTALDDEHYDROG-RXN; SABIO-RK 164; BRENDA BR29393
3. (S)-lactaldehyde + NADP+ + H2O = (S)-lactate + NADPH + 2 H+
   enzyme:  (EC 1.2.1); lactaldehyde dehydrogenase (EC 1.2.1.22) [Escherichia coli K-12 aldA]
   note: natural substrates
   ids: MetaCyc RXN-12165; BRENDA BS402294
4. (S)-lactate + NAD+ = pyruvate + NADH + H+
   enzyme: L-lactate dehydrogenase (EC 1.1.1.27) [Homo sapiens LDHAL6A, LDHAL6B, LDHA, LDHB, LDHC; Mus musculus Ldha, Ldhb, Ldhc; Bacillus subtilis subsp. subtilis str. 168 ldh]; D-lactate dehydrogenase (EC 1.1.1.28) [Escherichia coli K-12 ldhA]; L-2-hydroxycarboxylate dehydrogenase (NAD+) (EC 1.1.1.337); malate dehydrogenase (EC 1.1.1.37) [Homo sapiens MDH1, MDH2, PHGDH; Mus musculus Mdh1, Mdh2; Saccharomyces cerevisiae S288C MDH2, MDH1, MDH3; Escherichia coli K-12 mdh; Arabidopsis thaliana MDH1, MDH2, MDH3, At1g53240, At3g15020, At3g47520, PMDH1, PMDH2; Bacillus subtilis subsp. subtilis str. 168 mdh]; L-2-hydroxycarboxylate dehydrogenase [NAD(P)+] (EC 1.1.1.375); malate dehydrogenase (oxaloacetate-decarboxylating) (EC 1.1.1.38) [Homo sapiens ME2; Mus musculus Me2; Saccharomyces cerevisiae S288C MAE1; Escherichia coli K-12 maeA; Bacillus subtilis subsp. subtilis str. 168 mleA, maeA, malS]
   note: natural substrates
   ids: KEGG R00703; MetaCyc L-LACTATE-DEHYDROGENASE-RXN; SABIO-RK 61; BRENDA BR29287
Gene names in square brackets are Swiss-Prot proteins with that EC number.